L20_leader regulon
Staphylococcus haemolyticus JCSC1435, RegPrecise 3

Biological process: Ribosome biogenesis
Regulator family: RF00558
Regulog: L20_leader - Staphylococcaceae
Regulator type: RNA regulatory element
Size: 3 genes in 1 operons
Method: comparative genomics reconstruction; positions are relative to the first gene's start codon

Regulated operons:
Operon infC-rpmI-rplT
  Element: GTACCAAGTAGAAAC... at -83 (score 79.8)
  infC (SH1245): Translation initiation factor 3
  rpmI (SH1246): LSU ribosomal protein L35p
  rplT (SH1247): LSU ribosomal protein L20p
